Relations of Homo sapiens NRBP2 in Comparative Toxicogenomics Database, through Pathway Commons
Pathway Commons computed the links between genes from records about chemicals. Many just mean that two genes share a chemical or a treatment in the cited papers.

NRBP2 has its expression controlled by INS [PMID 28628672].
NRBP2 is affected by 3-isobutyl-1-methyl-7H-xanthine [PMID 28628672]; Arsenic [PMID 21291286]; N(alpha)-methyl-L-tryptophan [PMID 31054353]; Nor-9-carboxy-delta9-THC [PMID 30521419]; acrylamide [PMID 32763439]; aflatoxin B1 [PMID 20106945, 22100608]; aristolochic acid A [PMID 33212167]; benzo[a]pyrene [PMID 20106945, 21632981, 27901495, 30157460]; bisphenol F [PMID 28628672]; cisplatin [PMID 27392435]; cyclosporin A [PMID 20106945, 25562108, 27989131]; dexamethasone [PMID 28628672]; doxorubicin [PMID 29803840]; hydroquinone [PMID 29221148]; indometacin [PMID 28628672]; leflunomide [PMID 28988120]; methylmercury chloride [PMID 28001369]; paracetamol [PMID 26690555]; perfluorooctane-1-sulfonic acid [PMID 27153767]; valproic acid [PMID 29154799].